A KEGG ortholog group

Pathways:
- Spliceosome (map03040)

Functional classification:
- KEGG Orthology (KO) > Brite Hierarchies > Protein families: genetic information processing > Spliceosome
- Spliceosome > Complex B > Other components > Prp19 complex
- Spliceosome > Complex C > Other components > Prp19-CDC5 complex

Name of this ortholog: protein CWC15
KEGG ortholog K12863
Symbol: CWC15

Genes in model organisms:
- Homo sapiens (human): CWC15
- Mus musculus (house mouse): Cwc15
- Drosophila melanogaster (fruit fly): c12.1
- Caenorhabditis elegans (nematode): cwc-15
- Saccharomyces cerevisiae (budding yeast): CWC15
- Arabidopsis thaliana (thale cress): EMB2769
- Rattus norvegicus (rat): Cwc15
- Danio rerio (zebrafish): cwc15
- Schizosaccharomyces pombe (fission yeast): cwf15
- Oryza sativa japonica (Japanese rice): 4339866

References:
- Grote M et al. Molecular architecture of the human Prp19/CDC5L complex. Mol Cell Biol 30:2105-19 (2010) doi:10.1128/MCB.01505-09
